Spearman correlations between N-transformation pathways (A), as well as between environmental factors and N-transformation pathways (B), were depicted using Cytoscape
Metagenomic Insight Into Patterns and Mechanism of Nitrogen Cycle During Biocrust Succession. Qiong Wang, et al. Front Microbiol. 2021;12:633428. PMC8009985, F7

The spearman correlations between N-transformation pathways (A), as well as between environmental factors and N-transformation pathways (B), were depicted using Cytoscape. Environmental factors that shaped nitrogen cycle significantly (p < 0.05) are shown on pathway level (C) or gene level (D) for natural biocrusts with forward selection of RDA. For network (A,B), the connection stands for a significant spearman correlation (p < 0.001), and the edge width is proportional to the magnitude of correlation coefficient (|r|). EC, electrical conductivity; WC, water content; Eh, redox potential; DON, dissolved organic nitrogen; DOC, dissolved organic carbon; BC, biomass carbon.
